A KEGG ortholog group

Functional classification
KEGG Orthology (KO) > Brite Hierarchies > Protein families: signaling and cellular processes > Secretion system
Secretion system > Type II secretion system > MSHA pilus biogenesis protein

Name of this ortholog: MSHA biogenesis protein MshN
KEGG ortholog K12284
Symbol: mshN

References
Hase CC et al. Genetic characterization of mannose-sensitive hemagglutinin (MSHA)-negative mutants of Vibrio cholerae derived by Tn5 mutagenesis. Gene 150:17-25 (1994) PMID:7959047
